Regulon: HypR regulon
Species: Shewanella piezotolerans WP3
Database: RegPrecise 3
Biological process: Proline and 4-hydrohyproline utilization
Effector: Proline; 4-hydroxyproline
Regulator family: GntR/Others
Regulator locus tag: swp_1981
Regulog: HypR - Shewanellaceae
Regulator type: Transcription factor
Regulation mode: activator (repressor)
Size: 14 genes in 11 operons
Method: comparative genomics reconstruction; positions are relative to the first gene's start codon

Regulated operons:
Operon colA1
  Site: ATTGTATGCAAA at -35 (score 5.1)
  colA1 (swp_1269): Microbial collagenase, secreted (EC 3.4.24.3)
Operon omp2 (COG1629)
  Site: ACTGTATAAAAT at -149 (score 4.6)
  omp2 (COG1629) (swp_3286): TonB-dependent receptor
Operon hypD2
  Site: AATGTATGCAAA at -36 (score 4.5)
  hypD2 (swp_1907): 1-pyrroline-4-hydroxy-2-carboxylate deaminase (EC 3.5.4.22) # predicted
Operon colA2
  Sites: GTTGTATACATC at -71 (score 3.4); ATTGTATCCAAA at -30 (score 4.7)
  colA2 (swp_0061): Microbial collagenase, secreted (EC 3.4.24.3)
Operon ampP
  Site: AATATATACAAT at -28 (score 4.2)
  ampP (swp_1988): Xaa-Pro aminopeptidase (EC 3.4.11.9)
Operon omp (COG1629)
  Site: ATTGCATACAAT at -85 (score 5)
  omp (COG1629) (swp_3281): TonB-dependent receptor
Operon colA3
  Sites: ATTGCATAAATT at -359 (score 4.2); ATTGGAGTCAAT at -216 (score 3.4)
  colA3 (swp_3353): Microbial collagenase, secreted (EC 3.4.24.3)
Operon putA
  Site: ATTGTATACAAA at -83 (score 5.4)
  putA (swp_0809): Proline dehydrogenase (EC 1.5.99.8) (Proline oxidase) / Delta-1-pyrroline-5-carboxylate dehydrogenase (EC 1.5.1.12)
Operon pdtP
  Site: AATGTATAAAAT at 16 (score 4.5)
  pdtP (swp_2320): Predicted proline dipeptide/tripeptide permease, MFS family
Operon hypD-hypE-hypH
  Site: ATTGTATACAAT at -138 (score 5.3)
  hypD (swp_1984): 1-pyrroline-4-hydroxy-2-carboxylate deaminase (EC 3.5.4.22)
  hypE (swp_1983): Proline racemase / 4-hydroxyproline epimerase (EC 5.1.1.8)
  hypH (swp_1982): Ketoglutarate semialdehyde dehydrogenase (EC 1.2.1.26) # hydroxy-L-proline-inducible
Operon hypE2-hypO
  Sites: ATTGTATACGCG at -112 (score 3.3); ATTGTATACAAT at -41 (score 5.3)
  hypE2 (swp_1985): Proline racemase /4-hydroxyproline epimerase (EC 5.1.1.8)
  hypO (swp_1986): D-amino acid dehydrogenase (EC 1.4.99.1) family protein in hydroxy-L-proline catabolic cluster
